2-methyl-6-phytyl-1,4-hydroquinone methyltransferase (VTE3, UniProt Q9LY74)

Organism: Arabidopsis thaliana
EC: 2.1.1.295

Reactions catalysed
2-methyl-6-solanesyl-1,4-benzoquinol + S-Adenosylmethionine => S-Adenosylhomocysteine + Hydrogen Ion + plastoquinol-9

Function
2-methyl-6-phytyl-1,4-hydroquinone methyltransferase is an enzyme localized to the chloroplast membrane that catalyzes a reaction in the plastoquinol-9 biosynthesis pathway whereby 2-methyl-6-solanesyl-1,4-benzoquinol is converted into plastoquinol-9.